Organism: Homo sapiens
Source: PhosphoSitePlus regulatory sites

Modified sites with a known effect (1):
- S793 phosphorylation: SSLRPARsVPSIAAA | domain Angiomotin_C | function: protein stabilization | PMID 25373897

Protein: AMOTL1 (angiomotin like 1)
Protein type: Adaptor/scaffold
UniProt: Q8IY63
